Reaction: ferrioxamine E (MNXM97708) [side 1] = ferrioxamine E (MNXM97708) [side 2]
Mass and charge balanced. Transport between compartments.
Compounds:
- ferrioxamine E (MNXM97708; chebi:60261), C27H45FeN6O9, charge 0, SMILES O=C1CCC2=O~[Fe]3456ON(CCCCCN1)C(=O~3)CCC(=O)NCCCCCN(O4)C(=O~5)CCC(=O)NCCCCCN2O6

The same reaction in each source database:
- BiGG: Ferrioxamine-E [model boundary] = Ferrioxamine-E [extracellular]
- BiGG: Ferrioxamine-E [periplasm] = Ferrioxamine-E [extracellular]
- BiGG: Ferrioxamine-E [cytosol] = Ferrioxamine-E [periplasm]

Names: Ferrioxamine E exchange; Ferrioxamine E transport via diffusion extracellular to periplasm; Ferrioxamine E facilitated transport periplasm

Source identifiers: BiGG EX_feroxE_e, BiGG FEROXEtex, BiGG FEROXEtpp
MetaNetX MNXR99573
